Organism: Homo sapiens

Ligands in cell-cell communication lists:
- EDN1 (Endothelin-1): listed by Baccin 2019 (via LIANA), CellTalkDB, Cellinker (via LIANA), EMBRACE (via LIANA), LIANA consensus, LRdb, OmniPath ligrecextra, Ramilowski 2015, connectomeDB2020, iTALK; secreted ligand; literature supported; PMID 10438732
- EDN2 (Endothelin-2): listed by Baccin 2019 (via LIANA), CellTalkDB, Cellinker (via LIANA), EMBRACE (via LIANA), LIANA consensus, LRdb, OmniPath ligrecextra, Ramilowski 2015, connectomeDB2020, iTALK; secreted ligand; literature supported; PMID 10438732
- EDN3 (Endothelin-3): listed by Baccin 2019 (via LIANA), CellTalkDB, Cellinker (via LIANA), EMBRACE (via LIANA), LIANA consensus, LRdb, OmniPath ligrecextra, Ramilowski 2015, connectomeDB2020, iTALK; secreted ligand; literature supported; PMID 10438732

Receptor: KEL
Protein name: Kell blood group glycoprotein